Moving forward with actionable therapeutic targets and opportunities in endometrial cancer: NCI clinical trials planning meeting report on identifying key genes and molecular pathways for targeted endometrial cancer trials
Moving forward with actionable therapeutic targets and opportunities in endometrial cancer: NCI clinical trials planning meeting report on identifying key genes and molecular pathways for targeted endometrial cancer trials. Helen J. MacKay, et al. Oncotarget. 2017 Oct 13;8(48):84579-84594. PMC5663622, F3

Possible targets include: use of WNT antagonists, reduced WNT ligand secretion, increased degradation of WNT and inhibition of CDK4/6 Canonical (left) and non-canonical (right) WNT signaling are shown. This file is licensed under the Creative Commons Attribution-Share Alike 3.0 Unported license. https://en.wikipedia.org/wiki/Wnt_signaling_pathway

Candidate Homo sapiens genes, from OCR of the figure and alias matching: F2, APC, CTNNB1, RHO
Candidate Mus musculus genes, from OCR of the figure and alias matching: F2, Apc, Ctnnb1, Rho, pcp
